ATP6V1H (Homo sapiens): relations recorded in Comparative Toxicogenomics Database
Gene-to-gene relations here were derived automatically, often by joining two papers through a shared chemical. They need not mean that one gene acts on the other.

ATP6V1H has its expression controlled by FGF2 [PMID 37664457]; PINK1 [PMID 28366621]; PPARA [PMID 19710929].
ATP6V1H is affected by Aflatoxin B2 alpha [PMID 30157460]; Lactic Acid [PMID 30851411]; Resveratrol [PMID 23557933]; Yessotoxin [PMID 30679557]; acrylamide [PMID 32763439]; atrazine [PMID 22378314]; benzo[a]pyrene [PMID 30157460]; bisphenol F [PMID 31601247]; cobalt dichloride [PMID 19376846]; copper(II) oxide [PMID 22077320]; copper(II) sulfate [PMID 19549813, 20599845]; deoxynivalenol [PMID 33890134]; formaldehyde [PMID 23649840]; fulvestrant [PMID 31601247]; imatinib methanesulfonate [PMID 35182693]; ivermectin [PMID 32959892]; leflunomide [PMID 24136188, 28988120]; methyl methanesulfonate [PMID 23649840]; pirinixic acid [PMID 19710929]; rotenone [PMID 31648047]; torkinib [PMID 30679557]; trichostatin A [PMID 24935251]; urethane [PMID 28818685]; valproic acid [PMID 23179753, 25979313, 29154799].